Target: CD3D
Organism: Homo sapiens
Identifier: P04234
Protein name: T-cell surface glycoprotein CD3 delta chain

Regulation collected from pathway and interaction resources:
- TRBV7-9 (T cell receptor beta variable 7-9) acts on CD3D [TCRcuration; PMID 15084594, 23109003]
- AMFR (E3 ubiquitin-protein ligase AMFR) inhibits CD3D [SIGNOR; PMID 11724934]
- B2M (Beta-2-microglobulin) acts on CD3D [CellTalkDB, Fantom5, STRING, Wang, iTALK; PMID 32196115]
- HLA-A (HLA class I histocompatibility antigen, A alpha chain) acts on CD3D [CellTalkDB, Fantom5, STRING, Wang, iTALK; PMID 32196115]
- HLA-B (HLA class I histocompatibility antigen, B alpha chain) acts on CD3D [CellTalkDB, Fantom5, STRING, iTALK; PMID 32196115]
- HLA-C (HLA class I histocompatibility antigen, C alpha chain) acts on CD3D [CellTalkDB, Fantom5, STRING, iTALK; PMID 31848223]
- LCK (Tyrosine-protein kinase Lck) activates CD3D [SIGNOR, Wang; PMID 2470098]
- TRIM13 (E3 ubiquitin-protein ligase TRIM13) inhibits CD3D [SIGNOR; PMID 17314412]
- Signalling regulators without a cited paper, each activates CD3D: CD28, CD4, CD80, CD86, CSK, GNB1, GNG2, PAG1, PTPN6 [Wang]
- Signalling regulators without a cited paper, each inhibits CD3D: GNAI1, GNAI2, GNAI3, GNAO1, GNAZ, RGS1 [Wang]
- ETS1 (Protein C-ets-1) induces transcription of CD3D [PAZAR, TFactS, DoRothEA confidence A; PMID 12324448]
- IKZF1 (DNA-binding protein Ikaros) induces transcription of CD3D [ExTRI, NTNU.Curated; PMID 1439790]
- Binding partners, no direction known: CANX [BioGRID, HPRD, Lit-BM-17; PMID 8621641, 8278814, 25241761]; CD247 [HINT, HPRD, Wang; PMID 31461748, 35271814, 35985289, 37100770, 38657677, 9485181]; CD3G [HINT, HPRD, Wang; PMID 31461748, 35271814, 35985289, 37100770, 38657677, 9485181]; CD8A [HPRD, Lit-BM-17, Wang; PMID 12215456]; CD8B [HPRD, Wang; PMID 12215456]; FYN [SPIKE, Wang; PMID 16888650]

Intercellular roles and location: adhesion, cell adhesion, cell surface, extracellular, intracellular, plasma membrane, plasma membrane transmembrane, receptor, transmembrane
NetPath pathways: T Cell Receptor (TCR)
SignaLink pathways: T-cell receptor